Pathway: XMP biosynthesis via de novo pathway
Organism: Yersinia pestis

Class: Purine metabolism

Sub-pathway: XMP from IMP
Step 1 of 1: Inosine-5'-monophosphate dehydrogenase, gene guaB (YPO2871), UniProt Q0WD32, EC 1.1.1.205
  IMP + NAD(+) + H2O = XMP + NADH + H(+) [RHEA:11708]
  Cofactors: K(+)
  Regulation: Mycophenolic acid (MPA) is a non-competitive inhibitor that prevents formation of the closed enzyme conformation by binding to the same site as the amobile flap. In contrast, mizoribine monophosphate (MZP) is a competitive inhibitor that induces the closed conformation. MPA is a potent inhibitor of mammalian IMPDHs but a poor inhibitor of the bacterial enzymes. MZP is a more potent inhibitor of bacterial IMPDH.
  Evidence for the pathway: by sequence model
